An enzyme

Reaction:
L-dopa + 2-oxoglutarate = 3,4-dihydroxyphenylpyruvate + L-glutamate

Reactions in KEGG:
3,4-Dihydroxy-L-phenylalanine + 2-Oxoglutarate <=> 3-(3,4-Dihydroxyphenyl)pyruvate + L-Glutamate (R02077)

Substrates:
L-dopa; 2-oxoglutarate

Products:
3,4-dihydroxyphenylpyruvate; L-glutamate

Pathways:
Tyrosine metabolism (map00350)
Metabolic pathways (map01100)

The enzyme described above: dihydroxyphenylalanine transaminase
EC 2.6.1.49
Class: Transferases > Transferring nitrogenous groups > Transaminases
Systematic name: 3,4-dihydroxy-L-phenylalanine:2-oxoglutarate aminotransferase
Also called: dopa transaminase; dihydroxyphenylalanine aminotransferase; aspartate-DOPP transaminase (ADT); L-dopa transaminase; dopa aminotransferase; glutamate-DOPP transaminase (GDT); phenylalanine-DOPP transaminase (PDT); DOPA 2-oxoglutarate aminotransferase; DOPAATS

Comment:
A pyridoxal-phosphate protein.

History:
EC 2.6.1.49 created 1972

References:
Fonnum F and Larsen K. Purification and properties of dihydroxyphenylalanine transaminase from guinea pig brain. J Neurochem 12:589-98 (1965) PMID:5829872
Ranjith NK et al. Catabolism of L-phenylalanine and L-tyrosine by Rhodobacter sphaeroides OU5 occurs through 3,4-dihydroxyphenylalanine. Res Microbiol 158:506-11 (2007) PMID:17616348
